Causal activity model. Organism: Danio rerio.

1. activity of ush2a [mutant phenotype: PMID 33895329]
   is causally upstream of or within phototransduction, visible light [mutant phenotype: PMID 33895329]

Gene products: ush2a

Model: Phototransduction enabled by ush2a Drer